mmu-miR-3093-5p
Mus musculus, miRTarBase

Content: experimentally tested microRNA to target interactions; genes are those of the organism named

Weak evidence from HITS-CLIP, PMID 19536157 (1):
Ube2v2

Weak evidence from HITS-CLIP, PMID 21258322 (13):
- Bcl11b (B cell leukemia/lymphoma 11B)
- Amotl1 (angiomotin-like 1)
- Eps15 (EGFR pathway substrate 15)
- Lbh (limb-bud and heart)
- Midn (midnolin)
- Sox3 (SRY (sex determining region Y)-box 3)
- Taf7 (TATA-box binding protein associated factor 7)
- Idua (iduronidase, alpha-L)
- Ttl (tubulin tyrosine ligase)
- Zfp870 (zinc finger protein 870)
- Nrl (neural retina leucine zipper gene)
- Itpk1 (inositol 1,3,4-triphosphate 5/6 kinase)
- Lpcat2b (lysophosphatidylcholine acyltransferase 2B)

Weak evidence from HITS-CLIP, PMID 23142080 (1):
- Fyn (Fyn proto-oncogene, Src family tyrosine kinase)
